Curated chemical-gene interactions, Comparative Toxicogenomics Database
Organism: organism not stated

The compound results in decreased activity of protein:
- CYBB (PMID 28322340)
- HSD17B10 (PMID 33359020)
- PTPN1 (PMID 22366233)

The compound results in increased susceptibility to protein:
- LIF (PMID 22366233)

Interactions in context:
- the compound promotes the reaction [LIF protein results in increased phosphorylation of and results in increased activity of STAT3 protein] (PMID 22366233)

Effects on cell and tissue processes:
- the compound affects negative regulation of phosphoprotein phosphatase activity (PMID 22366233)

Compound: Enzyme Inhibitors (MeSH D004791)
